Reaction: Extracellular lipopolysaccharide group O:30 with a long O antigen polysaccharide (MNXM1092111) + undecaprenyl diphosphate (MNXM1364680) = Periplasmic O antigen group O:30 polysaccharide with a long chain length (25 repeat units (MNXM1092319) + Core oligosaccharide lipid A (MNXM47647)
Not balanced or not checked.

The same reaction in each source database:
- BiGG: H+ + Undecaprenyl diphosphate + Extracellular lipopolysaccharide group O:30 with a long O antigen polysaccharide = Core oligosaccharide lipid A + Periplasmic O antigen group O:30 polysaccharide with a long chain length (25 repeat units

Names: Long O-antigen group O:30 ligase

Source identifiers: BiGG OA30LL
MetaNetX MNXR159898
